# ATP:dAMP phosphotransferase
KEGG reaction R01547

Equation:
ATP + dAMP <=> ADP + dADP

Compounds:
- ATP (C00002, C10H16N5O13P3)
- ADP (C00008, C10H15N5O10P2)
- dADP (C00206, C10H15N5O9P2)
- dAMP (C00360, C10H14N5O6P)

Substrate-product pairs:
- ATP / ADP (RC00002)
- dADP / dAMP (RC00002)

Pathways:
- Purine metabolism (map00230)
- Metabolic pathways (map01100)
- Nucleotide metabolism (map01232)

Enzymes:
- (deoxy)adenylate kinase (EC 2.7.4.11)
- adenylate kinase (EC 2.7.4.3)

Orthologs:
- adenylate kinase (adk, AK, K00939): human 100507855, AK7, AK8, AK1, AK2, AK4, AK5, 390877; budding yeast ADK1; Arabidopsis ADK, AT2G39270, AT3G01820, AT5G35170, AMK2, AT5G50370, ADK1; E. coli adk
- adenylate kinase (AK6, FAP7, K18532): human AK6; budding yeast FAP7; Arabidopsis AAK6
- adenylate/nucleoside-diphosphate kinase (AK9, K18533): human AK9

Cross-references:
- RHEA: 23103
